A lipid-related gene of Rattus norvegicus (LIPID MAPS Proteome Database).

EC Number: 1.3.8.7
Summary: catalyzes the alpha, beta-dehydrogenation of acyl-CoA esters in fatty acid metabolism [RGD, Feb 2006]
Catalytic Activity: A medium-chain acyl-CoA + electron-transfer flavoprotein = a medium-chain trans-2,3-dehydroacyl-CoA + reduced electron-transfer flavoprotein.
Cofactor: Name=FAD; Xref=ChEBI:CHEBI:57692;
Function: This enzyme is specific for acyl chain lengths of 4 to 16.
Pathway: Lipid metabolism; mitochondrial fatty acid beta- oxidation.
Ptm: Acetylation at Lys-307 and Lys-311 in proximity of the cofactor-binding sites reduces catalytic activity. These sites are deacetylated by SIRT3 (By similarity)
Similarity: Belongs to the acyl-CoA dehydrogenase family
Subcellular Location: Mitochondrion matrix.
Subunit: Homotetramer.
KEGG pathways: beta-Alanine metabolism; beta-Oxidation; Carbon metabolism; Fatty acid degradation; Fatty acid metabolism; Leucine degradation, leucine => acetoacetate + acetyl-CoA; Malonate semialdehyde pathway, propanoyl-CoA => Acetyl-CoA; Metabolic pathways; PPAR signaling pathway; Propanoate metabolism; Valine, leucine and isoleucine degradation
Reactome pathways: Beta oxidation of decanoyl-CoA to octanoyl-CoA-CoA; Beta oxidation of octanoyl-CoA to hexanoyl-CoA; Fatty acid, triacylglycerol, and ketone body metabolism; Metabolism; Metabolism of lipids and lipoproteins; Mitochondrial Fatty Acid Beta-Oxidation; mitochondrial fatty acid beta-oxidation of saturated fatty acids; mitochondrial fatty acid beta-oxidation of unsaturated fatty acids; PPARA activates gene expression; Regulation of lipid metabolism by Peroxisome proliferator-activated receptor alpha (PPARalpha)
GO function: acyl-CoA dehydrogenase activity (ISS); fatty-acyl-CoA binding (IDA); flavin adenine dinucleotide binding (IDA); identical protein binding (IDA); isomerase activity (IDA)
GO process: fatty acid beta-oxidation (ISS); fatty acid beta-oxidation using acyl-CoA dehydrogenase (IDA); medium-chain fatty acid catabolic process (IDA); protein homotetramerization (IDA); response to copper ion (IEP); response to drug (IEP); response to glucocorticoid (IEP); response to hormone (IEP); response to nutrient (IEP)
GO component: mitochondrial matrix (IDA); mitochondrial membrane (IDA); mitochondrion (IDA)
Domains: Acyl-CoA dehydrogenase, conserved site; Acyl-CoA dehydrogenase/oxidase C-terminal; Acyl-CoA dehydrogenase/oxidase, N-terminal; Acyl-CoA dehydrogenase/oxidase, N-terminal and middle domain; Acyl-CoA oxidase/dehydrogenase, central domain

This is Acadm, acyl-CoA dehydrogenase, C-4 to C-12 straight chain (Rattus norvegicus).